Reaction: oxalate carboxy-lyase
KEGG reaction R00522

## Equation
Oxalate <=> Formate + CO2

## Compounds
- CO2 (C00011, CO2)
- Formate (C00058, CH2O2)
- Oxalate (C00209, C2H2O4)

## Substrate-product pairs
- Formate / Oxalate (RC00321)
- CO2 / Oxalate (RC02802)

## Pathways
- Glyoxylate and dicarboxylate metabolism (map00630)
- Metabolic pathways (map01100)

## Enzymes
- oxalate decarboxylase (EC 4.1.1.2)

## Orthologs
- oxalate decarboxylase (oxdD, K01569)

## Cross-references
- RHEA: 16512
